# UPK1A
Organism: Homo sapiens
Identifier: O00322
Protein name: Uroplakin-1a

Regulation collected from pathway and interaction resources:
- hsa-miR-658 targets the mRNA of UPK1A [miRTarBase; PMID 32368305]

Intercellular roles and location: cell surface, extracellular, intracellular, plasma membrane transmembrane, receptor, transmembrane